Pathway figure: Whole-cell mechanosensing as a key phenomenon in mechanotransduction: cellular and extracellular components
Paper: Mechanosensing of Shear Stress and Uterine Spiral Artery Remodeling by Invasive Trophoblasts in Early Pregnancy. Dariusz Szukiewicz, et al. Int J Mol Sci. 2025 Oct;26(19). PMC12525079, F9

Caption: Whole-cell mechanosensing as a key phenomenon in mechanotransduction: cellular and extracellular components. Mechanosensing of stimuli related to blood flow, such as shear stress, occurs through mechanoreceptors in the form of mechanosensitive ion channels (MSICs) and G protein-coupled receptor (GPCRs). The conversion of mechanical stimuli into electrochemical or biochemical signals occurs in the transduction process involving the entire cell, including structures linked to the cell membrane, cytoskeletal elements, glycocalyx (GLX), junctional and other proteins. Focal adhesions (FA), formed by dynamic protein structures containing integrins, establish connections between the intracellular cytoskeleton (CSK) and the extracellular matrix (ECM), which favors the propagation of deformation as a result of mechanical force. Mechanotransduction also influences cell behavior and function by changing the level of protein synthesis in the cell nucleus. For example, upregulation of endothelial nitric oxide synthase (eNOS) increases the production of nitric oxide (NO), which diffuses through the cell membrane, and especially through myoendothelial gap junctions (GJ), leading to endothelium-dependent relaxation of vascular smooth muscle cells (VSMC). Cav—caveola, EC—endothelial cell, ECCJ—endothelial cell–cell junctions, ENaC/DEG—epithelial sodium channel/degenerin family of mechanosensory channels, IEL—internal elastic lamina, K2P—two-pore domain potassium channels; PIEZO—PIEZO channel, RTK—receptor tyrosine kinase, TRP—transient receptor potential channel. Considering the response to vascular shear stress as a phenomenon encompassing the entire cell and the multidirectional nature of mechanotransduction, it is not surprising that a complex network of cell signaling pathways is activated. Conformational changes in proteins within FAs, the mitogen-activated protein kinase (MAPK) pathway, the phosphorylation of extracellular signal-regulated kinases (ERKs), and the GPCR-related mechanosensing Gq/11/PLC calcium signaling pathway are involved [33,256,313]. Moreover, rapid tyrosine phosphorylation of platelet endothelial adhesion molecule-1 (PECAM-1) triggers a pathway associated with angiogenesis and maintaining the homogeneity of ECs, in which VEGFR2/VEGFR3, vascular endothelial cadherin (VE-cadherin, also known as CDH5), phosphatidylinositol 3-kinase (PI3K), and protein kinase B (PKB, also known as Akt) participate [33,314,315,316,317,318]
